Possible Homo sapiens genes, matched automatically to the figure's text: TLR4, NLRP3, IL1B

Caption: Summary of mechanisms by which exosomes from cyclic stretch-exposed PDL cells negatively regulate IL-1β production in macrophages. The treatment of macrophages with LPS activates NF-κB signaling via TLR4 (Signal 1), and induces the expression of NLRP3 and pro-IL-1β. NLRP3 inflammasome components, which consist of NLRP3, apoptotic speck-like protein (ASC), and caspase-1, are assembled after being exposed to nigericin (Signal 2), and induce the activation of caspase-1, which leads to the production of IL-1β and pyroptosis. Exosomes from cyclic stretch-exposed PDL cells inhibit the activation of NF-κB signaling without affecting the binding activity of LPS to macrophages (Signal 1), but do not interfere with Signal 2, which is followed by the negative regulation of IL-1β production and pyroptosis.
Paper: Cyclic Stretch Force Induces Periodontal Ligament Cells to Secrete Exosomes That Suppress IL-1β Production Through the Inhibition of the NF-κB Signaling Pathway in Macrophages. Zhuyu Wang, et al. Front Immunol. 2019;10:1310. PMC6595474, Figure 8
Pathway figure: Summary of mechanisms by which exosomes from cyclic stretch-exposed PDL cells negatively regulate IL-1B production in macrophages
